Pathway figure: Endothelin and hepatic wound healing
Paper: Endothelin and hepatic wound healing. Al-karim Khimji, et al. Pharmacol Res. ;63(6):512-518. PMC4129451, F3
Candidate Homo sapiens genes, from OCR of the figure and alias matching: TNF, EDN1, TGFB3, PDGFB, TGFB1, TGFB2, PDGFA, PDGFD, PDGFC

Caption: ET binds to two prominent G-coupled receptor subtypes, ETA and ETB. ET receptor stimulation is followed by activation of a variety of different downstream cascades. For example, shown on the left, ETA induced activation of phosphatidyl inositol specific phospholipase C (PI-PLC) leads to the formation of inositol triphosphate and diacylglcerol (DAG) from phosphatidylinositol. Inositol 1, 4, 5 triphosphate (IP3) which then diffuses to specific endoplasmic reticulum receptors and releases stored Ca2+ into the cytosol. This causes a rapid elevation in intracellular Ca2+ which in turn causes cellular contraction. In addition, ETA stimulation also induces activation of phosphatidyl choline-specific phospholipase (PC-PLD) yielding phosphatidic acid (PA) (shown on the left), PA is dephosphorylated by PA phosphorylase to DAG and DAG is also metabolized to PA by DAG kinase. ET-1 also stimulates protein tyrosine kinases (PTK) (shown on the right) such as RAS, particularly in neoplastic cells. Activation of PTKs in this pathway results in induction of the RAF/MEK/MAPK pathway, subsequently stimulating transcription of protooncogenes such as c-FOS, c-MYC, c-JUN, which in turn activate cell growth and metastasis (from Khimji AK and Rockey DC. Endothelin-biology and disease. Cell Signal 2010 11: 1615 with permission).
